Caption: Oxidative pathway to obtain the phosphoroselenoates.
Paper: Sweet Selenium: Synthesis and Properties of Selenium-Containing Sugars and Derivatives. Francesca Mangiavacchi, et al. Pharmaceuticals (Basel). 2020 Sep;13(9):211. PMC7558951, S18
Pathway figure: Oxidative pathway to obtain the phosphoroselenoates
